Relations of Homo sapiens DNM3 in HumanCyc, through Pathway Commons
Pathway Commons derived these pairs by rule from the database's reactions. Any PMIDs belong to those reactions, and may not test the pair.

DNM3 catalyses a step that follows the step catalysed by CA1; CA10; CA11; CA13; CA3; CA4; CA5A; CA5B; CA5BP1; CA6; CA7; CA8; CA9; CAT [PMID 10666617, 12872997]; NME1 [PMID 9924799]; NME2 [PMID 9924799]; NME2P1; NME3; NME4 [PMID 9098850]; NME5; NME6; NME7.
DNM3 catalyses a step that precedes the step catalysed by ATP5F1A [PMID 12110673]; ATP5F1B [PMID 12110673]; ATP5F1C [PMID 12110673]; ATP5F1D [PMID 12110673]; ATP5F1E [PMID 12110673]; ATP5MC1 [PMID 12110673]; ATP5MC2 [PMID 12110673]; ATP5MC3 [PMID 12110673]; ATP5ME [PMID 12110673]; ATP5MF [PMID 12110673]; ATP5MG [PMID 12110673]; ATP5PB [PMID 12110673]; ATP5PD [PMID 12110673]; ATP5PF [PMID 12110673]; ATP5PO [PMID 12110673]; ATP6V0A1 [PMID 9572882, 9916796, 10888887, 18157129, 18632794, 19113919]; ATP6V0B [PMID 9572882, 9916796, 10888887, 18157129, 18632794, 19113919]; ATP6V0C [PMID 9572882, 9916796, 10888887, 18157129, 18632794, 19113919]; ATP6V0D1 [PMID 9572882, 9916796, 10888887, 18157129, 18632794, 19113919]; ATP6V0E1 [PMID 9572882, 9916796, 10888887, 18157129, 18632794, 19113919]; ATP6V1A [PMID 9572882, 9916796, 10888887, 18157129, 18632794, 19113919]; ATP6V1B2 [PMID 9572882, 9916796, 10888887, 18157129, 18632794, 19113919]; ATP6V1C1 [PMID 9572882, 9916796, 10888887, 18157129, 18632794, 19113919]; ATP6V1D [PMID 9572882, 9916796, 10888887, 18157129, 18632794, 19113919]; ATP6V1E1 [PMID 9572882, 9916796, 10888887, 18157129, 18632794, 19113919].
DNM3 catalyses a step that precedes the step catalysed by ATP6V1F [PMID 9572882, 9916796, 10888887, 18157129, 18632794, 19113919]; ATP6V1G1 [PMID 9572882, 9916796, 10888887, 18157129, 18632794, 19113919]; ATP6V1H [PMID 9572882, 9916796, 10888887, 18157129, 18632794, 19113919]; ATPAF1 [PMID 12110673]; ATPAF2 [PMID 12110673]; CYBB; DUOX1; DUOX2; MT-ATP6 [PMID 12110673]; MT-ATP8 [PMID 12110673]; MTAP [PMID 8687427]; NME1 [PMID 9924799]; NME2 [PMID 9924799]; NME2P1; NME3; NME4 [PMID 9098850]; NME5; NME6; NME7; NOX1; NOX3; NOX4; NOX5; PHKA1; PHKA2.
DNM3 catalyses a step that precedes the step catalysed by PHKB; PHKG1; PHKG2; PNP [PMID 114517, 412851, 12180982]; PYGB [PMID 3346228]; PYGL [PMID 9536091]; PYGM [PMID 3466902]; VPS9D1 [PMID 12110673].
DNM3 controls consumption of GTP(4-); water.
DNM3 controls production of GDP(3-); hydrogenphosphate; hydron.